TYRP1: innate immunity interactions
Curated in InnateDB. Organism: Homo sapiens.

- Complex of 3 interactors (physical interaction; TYRP1 dna). chromatin immunoprecipitation assays, melanoma cell line, PMID 17000761